# egl-9 family hypoxia inducible factor 1
Class: enzyme
Family: Prolyl hydroxylases
Genes: human EGLN1; mouse Egln1; rat Egln1

Ligands:
1. Approved drug: enarodustat (inhibitor, inhibition; pIC50 6.7; human; PMID 29259755)
2. Approved drug: vadadustat (inhibitor, inhibition; pIC50 7.5; human; PMID 29435217, 30737136)
3. DDO-3055 (inhibitor, inhibition; pIC50 7.2; human; PMID 32787144)
4. IOX1 (inhibitor, inhibition; pIC50 4.5; human; PMID 24504543)
5. IOX2 (inhibitor, inhibition; pIC50 7.7; human; PMID 23683440)
6. compound 6ee [PMID: 22364528] (inhibitor, inhibition; pIC50 9.7; human; PMID 22364528)
7. garutadustat (inhibitor, inhibition; pIC50 8.3; human)
8. izilendustat (inhibitor, inhibition; pIC50 4.8; human; PMID 22371073)